EC 4.2.3.B23: neocembrene synthase (BRENDA)
Reaction: geranylgeranyl diphosphate = neocembrene + diphosphate
Class: Lyases > Carbon-oxygen lyases > Acting on phosphates
Synonyms: TPS2

Protein in Ricinus communis: B9RHW5 [Kirby 2010]
Substrates and products in Ricinus communis: geranylgeranyl diphosphate -> neocembrene + diphosphate [Kirby 2010]
Application in Ricinus communis: synthesis (overexpression of truncated protein in Saccharomyces cerevisiae demonstrates casbene production up to 26 mg/l) [Kirby 2010]
Names used in Ricinus communis: TPS2 [Kirby 2010]

References:
[Kirby 2010] Kirby, J.; Nishimoto, M.; Park, J.G.; Withers, S.T.; Nowroozi, F.; Behrendt, D.; Rutledge, E.J.; Fortman, J.L.; Johnson, H.E.; Anderson, J.V.; Keasling, J.D. Cloning of casbene and neocembrene synthases from Euphorbiaceae plants and expression in Saccharomyces cerevisiae (2010), Phytochemistry, 71, 1466-1473.